Hsh2d (MGI:MGI:2676364)
GO-CAM causal activity model. Organism: Mus musculus.

Annotated activities:
- Hsh2d acts causally upstream of or within negative regulation of B cell apoptotic process [direct assay: PMID 15569688]
- Hsh2d acts causally upstream of or within T cell activation [direct assay: PMID 12960172]
- Hsh2d acts causally upstream of or within negative regulation of mitochondrial depolarization [direct assay: PMID 15569688]
- Hsh2d has protein-macromolecule adaptor activity [direct assay: PMID 12960172]
Other statements:
- Hsh2d (located in cytosol) [direct assay: PMID 15569688]
- Hsh2d (located in mitochondrion) [direct assay: PMID 15569688]